Reaction: glycerophosphatidylethanolamine + Acyl phosphatidylglycerol (n-C18:1) = 2-Acyl-sn-glycero-3-phosphoethanolamine (n-C18:1) + Phosphatidylglycerol (dioctadec-11-enoyl, n-C18:1)
Mass and charge balanced.
Compounds:
- glycerophosphatidylethanolamine (MNXM1364224; chebi:52330), C5H14NO6P, charge 0, SMILES NCCOP(=O)(O)OCC(O)CO
- Acyl phosphatidylglycerol (n-C18:1) (MNXM7023; biggM:apg181), C60H110O11P, charge -1, SMILES CCCCCCC=CCCCCCCCCCC(=O)OCC(O)COP(=O)([O-])OCC(COC(=O)CCCCCCCCCC=CCCCCCC)OC(=O)CCCCCCCCCC=CCCCCCC
- 2-Acyl-sn-glycero-3-phosphoethanolamine (n-C18:1) (MNXM3449; biggM:2agpe181), C23H46NO7P, charge 0, SMILES CCCCCCC=CCCCCCCCCCC(=O)OCC(O)COP(=O)([O-])OCC[NH3+]
- Phosphatidylglycerol (dioctadec-11-enoyl, n-C18:1) (MNXM731815; biggM:pg181), C42H78O10P, charge -1, SMILES CCCCCCC=CCCCCCCCCCC(=O)OCC(COP(=O)([O-])OCC(O)CO)OC(=O)CCCCCCCCCC=CCCCCCC

The same reaction in each source database:
- BiGG: Acyl phosphatidylglycerol (n-C18:1) + Sn-Glycero-3-phosphoethanolamine = 2-Acyl-sn-glycero-3-phosphoethanolamine (n-C18:1) + Phosphatidylglycerol (dioctadec-11-enoyl, n-C18:1)

Names: Lysophospholipase L2 (acyltransferase, 2-acyl-glycerophosphoethanolamine, n-C18:1)

Source identifiers: BiGG LPLIPAL2ATE181
MetaNetX MNXR101175
